Relations of Homo sapiens MIR99B in Comparative Toxicogenomics Database, through Pathway Commons

MIR99B is affected by 17beta-estradiol [PMID 22403704]; Aflatoxin B2 alpha [PMID 30157460]; DDT [PMID 22403704]; Resveratrol [PMID 23557933]; amphotericin B [PMID 28534445]; benzo[a]pyrene [PMID 22048643]; benzo[e]pyrene [PMID 30157460]; decabromodiphenyl ether [PMID 34166751]; hydrogen peroxide [PMID 26339600]; methapyrilene [PMID 30157460]; morphine [PMID 20564181]; progesterone [PMID 30328349]; valproic acid [PMID 29154799]; zirconium atom [PMID 27611787].